Paradigm shift: emerging roles of microglia, a non-neuronal cell, in learning and memory
A paradigm shift: emerging roles of microglia, a non-neuronal cell, in learning and memory. Neelima Gupta, et al. Neural Regen Res. 2021 Oct;16(10):1992-1993. PMC8343315, F1

Schematic illustration representing “Epigenetic regulation of microglia-mediated neuronal LTP”.Left-panel of the image demonstrates that the HDAC inhibitor (HDACi)-mediated upregulation of H3K9ac levels at PI3K promoter leads to the upregulation of PI3K-AKT-BDNF signaling pathway in microglia. The upregulation of microglial BDNF eventually culminates in the increased neuronal LTP, suggesting an indispensable role of microglia in learning and memory functions. The right-panel of the image represents the miR-142-3p mediated regulation of the CAMK2A-CREB-BDNF pathway in microglia. Upon activation by LPS, upregulation of miR-142-3p expression in microglia downregulates the CAM2A-CREB-BDNF signaling pathway leading to decreased LTP, thereby compromising the cognitive functions in response to neurological insults/injuries. Red arrow indicates upregulation and green arrow indicates downregulation. AKT: Protein kinase B; BDNF: brain-derived neurotrophic factor; Camk2a: calcium/calmodulin-dependent protein kinase 2a; CREB: cAMP-response element binding protein; LPS: lipopolysaccharide; LTP: long-term potentiation; PI3K: phosphatidylinositol 3-kinase. Adapted from Saw et al. (2019) and Gupta et al. (2020).
